Pathway figure: Molecular signaling pathways involved in astrocyte reaction in AD
Paper: Deciphering the Astrocyte Reaction in Alzheimer’s Disease. Beatriz G. Perez-Nievas, et al. Front Aging Neurosci. 2018;10:114. PMC5996928, F5
Text mining of the figure suggests these Homo sapiens genes: STAT3, TF, IL18, C3
Text mining of the figure suggests these Mus musculus genes: ap, Apk, Stat3, Il18, C3

Caption: Molecular signaling pathways involved in astrocyte reaction in AD. Cartoon illustrating the JAK/STAT3, MAPK, CN/NFAT and NFκB signaling cascades. JAK/STAT3 pathway: the JAKs (JAK 1, 2, 3 and Tyk2) are tyrosine-kinases associated with the intracellular domain of cytokine receptors. The binding of a cytokine ligand to its receptor triggers a dimerization or oligomerization of the associated JAK and this leads to its transphosphorylation and activation. The activated JAK then phosphorylates key tyrosine residues in the cytokine receptor, which leads to the recruitment of STAT (STAT1, 2, 3, 4, 5A, 5B or 6) and a single tyrosine phosphorylation at the Y of its C-terminus. Once phosphorylated, STAT forms homo or heterodimers and is imported to the nucleus, where it complexes with other transcription factors, notably NFkB, to bind its target genes. MAPK pathway: the p38 mitogen-activating protein kinase (p38 MAPK) is a family of serine-threonine kinases of which p38α is the most studied due to its ubiquitous expression at high levels. p38α phosphorylates multiple substrates including transcription factors, DNA and RNA binding proteins, other serine-threonine kinases (including GSK3β), and cell cycle and pro-apoptotic proteins. Calcineurin/NFAT pathway: the phosphatase function of CN is activated upon the binding of calcium and calmodulin to its regulatory subunit. Once activated, CN removes several phosphate residues from the N-terminus of the transcription factors NFATc (nuclear factor of activated T cells) proteins, named NFATc1 to 4, and exposes their nuclear localization motif, leading to their rapid entry into the nucleus. NFATc targets are largely genes encoding cytokines, growth factors and their receptors, and cell adhesion proteins, as well as many microRNAs. NFκB pathway: NFκB is a heterodimeric transcription factor composed of the subunits p65/RelA and p50, which belong to the Rel family of proteins. It is normally located in the cytoplasm in an inactive form due to its binding to the inhibitor IκB, which masks its nuclear localization signal located in the p65 subunit. Activation of IKK complex by certain extracellular signals can dissociate NFκB and IκB by promoting the phosphorylation of the IκB-α, which is a necessary step for IκB-α ubiquitination and subsequent degradation by the proteasome. Once free from IκB, NFκB can translocate to the nucleus and bind to the 10 base pair consensus-sequence GGGACTTTCC GGGRNNYYCC in the promoter of its target genes (NFκB response elements). Abbreviations: CN, calcineurin; COX, cyclo-oxygenase; ERK, extracellular signal-regulated kinases; IL, interleukin; IL1-R, interleukin 1 receptor; iNOS, inducible nitric oxide synthetase; IP3, inositol-3-phosphate; JAK, Janus kinase; MAPK, mitogen-activated protein kinase; MMPs, matrix metalloproteases; NFAT, nuclear factor of activated T cells; PL3, phospholipase 3; STAT, signal transducer and activator of transcription; TLR, toll-like receptor; TNF-α, tumor necrosis factor α; TNF-R, tumor necrosis factor receptor.
